MNXR194513: 3-oxo-Delta(1)-steroid hydratase/dehydrogenase

Reaction: AH2 + 5alpha-androstan-1,3,17-trione = 5alpha-androst-1-ene-3,17-dione + A + H2O
Not balanced or not checked.
Compounds:
- AH2 (MNXM1105763; chebi:17499), H4*, charge 0, SMILES [H][*]([H])([H])[H]
- 5alpha-androstan-1,3,17-trione (MNXM1120468; chebi:157755), C19H26O3, charge 0, SMILES C[C@]12C(=O)CC(=O)C[C@@H]1CC[C@@H]1[C@@H]2CC[C@]2(C)C(=O)CC[C@@H]12
- 5alpha-androst-1-ene-3,17-dione (MNXM162638; chebi:133930), C19H26O2, charge 0, SMILES C[C@]12C=CC(=O)C[C@@H]1CC[C@@H]1[C@@H]2CC[C@]2(C)C(=O)CC[C@@H]12
- A (MNXM35; chebi:13193), H4*, charge 0, SMILES [H][*]([H])([H])[H]
- H2O (WATER; mnx:WATER), H2O, charge 0, SMILES [H]O[H]
EC numbers: 1.17.99.11 (3-oxo-Delta(1)-steroid hydratase/dehydrogenase)

The same reaction in each source database:
- Rhea 65864: 5alpha-androst-1-ene-3,17-dione + A + H2O = 5alpha-androstan-1,3,17-trione + AH2
